# KLHL18 (Kelch like family member 18)

Organism: Drosophila melanogaster
Source: UbiBrowser, known E3 ligase substrates

E3 family: BTB_3

Substrates (3):
- CG10324 (uncharacterized protein): PMID 22199232
- CG5808 (uncharacterized protein): PMID 22199232
- l(2)37Cb (lethal (2) 37Cb): PMID 22199232
